One putative signaling pathway for cardioprotection initiated by LMW FGF2 via cMyBP-C phosphorylation
Quantitative phosphoproteomics using acetone-based peptide labeling: Method evaluation and application to a cardiac ischemia/reperfusion model. Aruna B. Wijeratne, et al. J Proteome Res. ;12(10):10.1021/pr400835k. PMC3839945, Figure 3

One putative signaling pathway for cardioprotection initiated by LMW FGF2 via cMyBP-C phosphorylation. This model is consistent with both the current study and various literature reports [, –]. The arrows indicate the direction of signaling and an increased level of phosphorylation.

Automatic matches of the figure's words to Homo sapiens gene names (unchecked): PRKCQ, PRKAR1B, PRKACB, PRKAR1A, PRKAR2A, PRKAR2B, PRKCZ, PRKCA, FGF2, PRKACA, PRKCB, PRKCI, PRKACG, PRKCH, PRKCG, PRKD3, PRKCD, PRKCE
